Relations of Homo sapiens DENND5B in Comparative Toxicogenomics Database, through Pathway Commons
Pathway Commons computed the links between genes from records about chemicals. Many just mean that two genes share a chemical or a treatment in the cited papers.

DENND5B has its state changed by CXCL8 [PMID 25435355, 28238931]; HSPA1A [PMID 25435355, 31730894].
DENND5B is affected by (+)-catechin [PMID 24763279]; 4,4'-sulfonyldiphenol [PMID 31601247]; FR900359 [PMID 37730182]; Zinc deficiency [PMID 22171008]; all-trans-retinoic acid [PMID 21934132, 33167477]; aristolochic acid A [PMID 33212167]; atrazine [PMID 22378314]; avobenzone [PMID 31016361]; benzo[a]pyrene [PMID 25435355, 27901495, 32234424]; bisphenol A [PMID 31601247]; caffeine [PMID 35688186]; cisplatin [PMID 27392435]; fulvestrant [PMID 31601247]; paracetamol [PMID 21420995]; potassium dichromate [PMID 23718831]; testosterone [PMID 33359661]; trichostatin A [PMID 24935251]; valproic acid [PMID 23179753, 24935251, 27188386].